MNXR159866: Very long O-antigen consisting of 100 repeat units group O:1 3 19 to lipopolysaccharide ligase

Reaction: Periplasmic lipopolysaccharide group O:1 3 19 with a very long O antigen polysaccharide + undecaprenyl diphosphate = Periplasmic O antigen group O:1 3 19 polysaccharide with a very long chain length (100 repeat units) + Core oligosaccharide lipid A
Not balanced or not checked.
Compounds:
- Periplasmic lipopolysaccharide group O:1 3 19 with a very long O antigen polysaccharide (MNXM1092095; biggM:LPS1_3_19_VL)
- undecaprenyl diphosphate (MNXM1364680; chebi:53042), C55H92O7P2, charge 0, SMILES CC(C)=CCCC(C)=CCCC(C)=CCCC(C)=CCCC(C)=CCCC(C)=CCCC(C)=CCCC(C)=CCCC(C)=CCCC(C)=CCCC(C)=CCOP(=O)(O)OP(=O)(O)O
- Periplasmic O antigen group O:1 3 19 polysaccharide with a very long chain length (100 repeat units) (MNXM1092303; biggM:OA1_3_19_VL)
- Core oligosaccharide lipid A (MNXM47647; biggM:colipa), C176H307N2O100P4, charge -7, SMILES CCCCCCCCCCCCCC(=O)OC(CCCCCCCCCCC)CC(=O)OC1C(NC(=O)CC(CCCCCCCCCCC)OC(=O)CCCCCCCCCCC)C(OCC2OC(OP(=O)([O-])O)C(NC(=O)CC(O)CCCCCCCCCCC)C(OC(=O)CC(O)CCCCCCCCCCC)C2O)OC(COC2(C(=O)[O-])CC(OC3(C(=O)[O-])CC(OC4(C(=O)[O-])CC(O)C(O)C(C(O)CO)O4)C(OC4OC(C)C(O)C(O)C4O)C(C(O)CO)O3)C(OC3OC(C(O)CO)C(OP(=O)([O-])O)C(OC4OC(C(O)COC5OC(C(O)CO)C(O)C(O)C5O)C(OP(=O)([O-])O)C(OC5OC(COC6OC(CO)C(O)C(O)C6O)C(O)C(OC6OC(CO)C(O)C(O)C6OC6OC(COC7OC(C(O)CO)C(O)C(O)C7O)C(O)C(O)C6O)C5O)C4O)C3O)C(C(O)CO)O2)C1OP(=O)([O-])O

The same reaction in each source database:
- BiGG OA1_3_19LVL (Very long O-antigen consisting of 100 repeat units group O:1 3 19 to lipopolysaccharide ligase): H+ + Undecaprenyl diphosphate + Periplasmic lipopolysaccharide group O:1 3 19 with a very long O antigen polysaccharide = Core oligosaccharide lipid A + Periplasmic O antigen group O:1 3 19 polysaccharide with a very long chain length (100 repeat units)
